Regulated entity: WIPF1
Type: protein
Organism: Homo sapiens
Identifier: O43516
Protein name: WAS/WASL-interacting protein family member 1

Curated causal relations that act on it:
- FKBP15 (FK506-binding protein 15) up-regulates the activity of WIPF1 by binding.
  Evidence (PMID 19121306; Homo sapiens): However, we did detect WAFL binding to bothWIP and actin by immunoprecipitation (Fig. 4). In conclusion, we propose a model whereby WAFL associates toendocytic vesicles by its coiled-coil domain and is involved in actin-based movement of early endosomes via WIP and binding to actin.
- BTK (Tyrosine-protein kinase BTK) up-regulates the activity of WIPF1 by phosphorylation at Tyr468 (DLPPPEPyVQTTKSY).
  Evidence (PMID 25413351; Homo sapiens): Based on previous reports and the present data we suggest that Btk can induce WASP activation and also facilitates its subsequent inactivation through WIP phosphorylation. We confirmed that Btk can indeed phosphorylate Y468 of baculovirus-generated human His-tagged WIP ( xref ), but that this is more difficult to show in cell extracts where WIP would be purified along with cellular WASP ().
- PRKCQ (Protein kinase C theta type) up-regulates the activity of WIPF1 by phosphorylation at Ser488 (RNESRSGsNRRERGA).
  Evidence (PMID 12504004; in vitro): TCR engagement also causes PKCtheta-dependent phosphorylation of WIP, causing the disengagement of WASP from the WIP-WASP complex, thereby releasing it from WIP inhibition. These results suggest that the ZAP-70-CrkL-WIP pathway and PKCtheta link TCR to WASP activation.   These results suggest that phosphorylation at S488 disrupts WIP binding to WASP.